Glycine and Serine Metabolism in Escherichia coli C
Subsystem of iEC1344_C, a genome-scale metabolic model of Escherichia coli C. It holds 14 reactions and 15 genes.
The model file names no subsystems; reactions are grouped by the subsystem or pathway that their identifiers have in BiGG, VMH, KEGG or MetaCyc, so a group may be only a fragment of its pathway.

reaction | equation | compartment | EC | gene rule | PMID
D-serine dehydrogenase | NADP+ + D-Serine <-> 2-Aminomalonate semialdehyde + H+ + NADPH | cytosol | - | YdfG [locus_3503] | -
L-serine dehydrogenase | NADP+ + L-Serine <-> 2-Aminomalonate semialdehyde + H+ + NADPH | cytosol | 1.1.1.276 | YdfG [locus_3503] | -
Glycerate kinase | ATP + (R)-Glycerate -> D-Glycerate 2-phosphate + ADP + H+ | cytosol | 2.7.1.31, 2.7.1.165 | GarK [locus_1567] | -
N-methyltryptophan oxidase | N-Methyltryptophan + H2O + O2 -> Formaldehyde + Hydrogen peroxide + L-Tryptophan | cytosol | 1.5.3.2 | SolA [locus_1248] | -
Phosphoglycerate dehydrogenase | 3-Phospho-D-glycerate + NAD+ -> 3-Phosphohydroxypyruvate + H+ + NADH | cytosol | 1.1.1.95 | SerA [locus_1795] | -
Phosphoserine transaminase | 3-Phosphohydroxypyruvate + L-Glutamate -> 2-Oxoglutarate + O-Phospho-L-serine | cytosol | 2.6.1.52 | SerC [locus_252] | -
Phosphoserine phosphatase (L-serine) | H2O + O-Phospho-L-serine -> Phosphate + L-Serine | cytosol | 3.1.3.3 | SerB [locus_2979] | -
Glycine hydroxymethyltransferase, reversible | L-Serine + 5,6,7,8-Tetrahydrofolate <-> Glycine + H2O + 5,10-Methylenetetrahydrofolate | cytosol | 2.1.2.1 | GlyA [locus_3293] | -
Glycine C-acetyltransferase | Acetyl-CoA + Glycine <-> L-2-Amino-3-oxobutanoate + CoA | cytosol | 2.3.1.29, 2.3.1.37 | Kbl [locus_918] | -
L-serine deaminase | L-Serine -> Ammonium + Pyruvate | cytosol | 4.3.1.15, 4.3.1.19, 4.3.1.17 | TdcG [locus_1103] or SdaA [locus_2447] or SdaB [locus_2701] or TnaA [locus_801] | -
Phospho-L-serine phosphatase (periplasmic) | H2O + O-Phospho-L-serine -> Phosphate + L-Serine | periplasm | 3.1.3.3 | AphA [locus_3792] | -
Sarcosine oxidase | H2O + O2 + Sarcosine -> Formaldehyde + Glycine + Hydrogen peroxide | cytosol | 1.5.3.1 | SolA [locus_1248] | -
D-serine deaminase | D-Serine -> Ammonium + Pyruvate | cytosol | 4.3.1.18 | DsdA [locus_1549] | -
L-threonine dehydrogenase | NAD+ + L-Threonine -> L-2-Amino-3-oxobutanoate + H+ + NADH | cytosol | 1.1.1.103 | Tdh [locus_919] | -